Reaction: H2O + Guanylyl-(3',5')-adenosine <-> GMP + Adenosine (SABIO-RK)

Aeromonas hydrophila: Endoribonucleases producing other than XX-phosphomonoesters (EC 3.1.27), Q07465. Source: Relatedness of a periplasmic, broad-specificity RNase from Aeromonas hydrophila to RNase I of Escherichia coli and to a family of eukaryotic RNases (PMID 7685334).
  H2O + Guanylyl-(3',5')-adenosine => GMP + Adenosine; rate law Michaelis-Menten; recombinant; 22 °C; Vmax 6.167e-07 M s^-1, concentration(Guanylyl-(3',5')-adenosine) 2.5e-05 to 0.0002 M, Km(Guanylyl-(3',5')-adenosine) 0.0008 M, concentration(unknown compound) 2e-06 katal l^-1
  Guanylyl-(3',5')-adenosine + H2O => GMP + Adenosine; rate law Michaelis-Menten; recombinant; 22 °C; concentration(Guanylyl-(3',5')-adenosine) 2.5e-05 to 0.0002 M, concentration(unknown compound) 2.667e-05 katal l^-1, Km(Guanylyl-(3',5')-adenosine) 0.0002 M, Vmax 1.667e-06 M s^-1